1,4-dihydroxy-2-naphthoate biosynthesis in Yersinia pestis bv. Antiqua (strain Angola)

Class: Quinol/quinone metabolism

Sub-pathway: 1,4-dihydroxy-2-naphthoate from chorismate
Step 2 of 7: 2-succinyl-5-enolpyruvyl-6-hydroxy-3-cyclohexene-1-carboxylate synthase, gene menD (YpAngola_A1785), UniProt A9R6J0, EC 2.2.1.9
  isochorismate + 2-oxoglutarate + H(+) = 5-enolpyruvoyl-6-hydroxy-2-succinyl-cyclohex-3-ene-1-carboxylate + CO2 [RHEA:25593]
  Cofactors: Mg(2+), Mn(2+), thiamine diphosphate
  Function: Catalyzes the thiamine diphosphate-dependent decarboxylation of 2-oxoglutarate and the subsequent addition of the resulting succinic semialdehyde-thiamine pyrophosphate anion to isochorismate to yield 2-succinyl-5-enolpyruvyl-6-hydroxy-3-cyclohexene-1-carboxylate (SEPHCHC).
  Evidence for the pathway: by sequence model
Step 3 of 7: 2-succinyl-6-hydroxy-2,4-cyclohexadiene-1-carboxylate synthase, gene menH (YpAngola_A1784), UniProt A9R6I9, EC 4.2.99.20
  5-enolpyruvoyl-6-hydroxy-2-succinyl-cyclohex-3-ene-1-carboxylate = (1R,6R)-6-hydroxy-2-succinyl-cyclohexa-2,4-diene-1-carboxylate + pyruvate [RHEA:25597]
  Function: Catalyzes a proton abstraction reaction that results in 2,5-elimination of pyruvate from 2-succinyl-5-enolpyruvyl-6-hydroxy-3-cyclohexene-1-carboxylate (SEPHCHC) and the formation of 2-succinyl-6-hydroxy-2,4-cyclohexadiene-1-carboxylate (SHCHC).
  Evidence for the pathway: by sequence model
Step 4 of 7: o-succinylbenzoate synthase, gene menC (YpAngola_A1782), UniProt A9R6I7, EC 4.2.1.113
  (1R,6R)-6-hydroxy-2-succinyl-cyclohexa-2,4-diene-1-carboxylate = 2-succinylbenzoate + H2O [RHEA:10196]
  Cofactors: a divalent metal cation
  Evidence for the pathway: by sequence model
